Organism: not recorded

Reactions catalysed
4-Imidazolone-5-propionic acid <=> Urocanic acid + Water

Enzyme or complex: Urocanate hydratase (Urocanate hydratase 1, UROC1, UniProt E1BD93)